a 1-(9Z-octadecenoyl)-2-acyl-sn-glycero-3-phosphocholine + H2O = a 2-acyl-sn-glycero-3-phosphocholine + (9Z)-octadecenoate + H(+)
Rhea reaction RHEA:41720

Participants:
- a 1-(9Z-octadecenoyl)-2-acyl-sn-glycero-3-phosphocholine [1-oleoyl-2-acyl-sn-glycero-3-phosphocholine]: CHEBI:78421; formula C27H51NO8PR, charge 0; SMILES *C(=O)O[C@H](COC(=O)CCCCCCC/C=C\CCCCCCCC)COP(=O)([O-])OCC[N+](C)(C)C
- H2O [water]: CHEBI:15377; formula H2O, charge 0; SMILES O
- a 2-acyl-sn-glycero-3-phosphocholine [2-acyl-sn-glycero-3-phosphocholine]: CHEBI:57875; formula C9H19NO7PR, charge 0; SMILES [1*]C(=O)O[C@H](CO)COP(=O)([O-])OCC[N+](C)(C)C
- (9Z)-octadecenoate [oleate]: CHEBI:30823; formula C18H33O2, charge -1; SMILES CCCCCCCC/C=C\CCCCCCCC(=O)[O-]
- H(+) [hydron]: CHEBI:15378; formula H, charge 1; SMILES [H+]
Reaction SMILES (left to right): *C(=O)O[C@H](COC(=O)CCCCCCC/C=C\CCCCCCCC)COP(=O)([O-])OCC[N+](C)(C)C.[H]O[H]>>[1*]C(=O)O[C@H](CO)COP(=O)([O-])OCC[N+](C)(C)C.CCCCCCCC/C=C\CCCCCCCC(=O)[O-].[H+]
Status: approved, chemically balanced.

Enzymes curated in Swiss-Prot (6 proteins, 6 organisms):
- Homo sapiens (Human): LYPLA1, Acyl-protein thioesterase 1 (O75608; physiological direction left-to-right; experimental; PMID:21393252)
- Bos taurus (Bovine): LYPLA1, Acyl-protein thioesterase 1 (Q3MHR0; physiological direction left-to-right; by similarity)
- Mus musculus (Mouse): Lypla1, Acyl-protein thioesterase 1 (P97823; physiological direction left-to-right; by similarity)
- Oryctolagus cuniculus (Rabbit): LYPLA1, Acyl-protein thioesterase 1 (O77821; physiological direction left-to-right; by similarity)
- Pongo abelii (Sumatran orangutan) (Pongo pygmaeus abelii): LYPLA1, Acyl-protein thioesterase 1 (Q5RBR7; physiological direction left-to-right; by similarity)
- Rattus norvegicus (Rat): Lypla1, Acyl-protein thioesterase 1 (P70470; physiological direction left-to-right; by similarity)

Literature: PMID:21393252
